A glycan

[Properties]
- Mass: 1143 (Cer)
- Composition: (Gal)3 (GalNAc)1 (Glc)1 (Neu5Ac)1 (Cer)1

This glycan is (Gal)3 (GalNAc)1 (Glc)1 (Neu5Ac)1 (Cer)1.
KEGG glycan G05047

[Cross-references]
- CCSD
- GlyTouCan: G95969MO
- JCGGDB: JCGG-STR006741
